Pathway figure: Cyclin D1 by rapalog
Paper: Everolimus induces G1 cell cycle arrest through autophagy-mediated protein degradation of cyclin D1 in breast cancer cells. Guang Chen, et al. Am J Physiol Cell Physiol. 2019 Aug 1;317(2):C244-C252. PMC6732424, F6
Candidate Homo sapiens genes, from OCR of the figure and alias matching: MTOR, HIF1A, HIF3A, ARNT, EPAS1, ARNT2, GSK3A, GSK3B

Caption: Regulation of cyclin D1 by rapalog. Currently, it is known that in various cell lines, everolimus downregulates the levels of cyclin D1 by inhibiting its transcription and translation and even inducing proteasome-mediated degradation. Our present study proposes a novel regulatory pathway of cyclin D1 via autophagy-mediated cyclin D1 degradation induced by everolimus in breast cancer cells. 4EBP, eukaryotic translation initiation factor 4E-binding protein; HIF, hypoxia-inducible factor; mTOR, mammalian target of rapamycin; S6K, 70-kDa ribosomal protein S6 kinase 1.
